Impaired IL-1R1 signaling in T cell
Key event 1700, AOP-Wiki

Level of organisation: Molecular
Cell type: T cell
Organ: immune system
Component: process interleukin-1 receptor activity (GO:0004908), object interleukin-1 receptor type I (PR:000001363), action decreased
Downstream events: Inhibition, Nuclear factor kappa B (NF-kB)
Taxa (evidence): Homo sapiens (high), Mus musculus (high), Rattus norvegicus (high)
Life stages: All life stages (high)
Sex: Unspecific (high)

Part of:
- Impaired IL-1R1 signaling leading to Impaired T-Cell Dependent Antibody Response (AOP 277, as molecular initiating event)

How it works:
- Decreased IL-1 production
Decreased IL-1 production by macrophages or dendritic cells can be induced by suppressed IL-1β mRNA induction or suppressed maturation of pro-IL-1β. Dexamethasone is one of the representative drugs that significantly suppress IL-1β production from monocytes (Finch-Arietta and Cochran, 1991). Other than dexamethasone, the inhibition of various targets in different layers from the stimulation of PRRs or the receptors of proinflammatory cytokines lto the activation of NF-κB or the inhibition of posttranscriptional regulation of pro-IL-1β cause impaired IL-1R1 signaling. Among various PRRs, the signaling through TLR4 is best characterized. In addition, it is beyond the scope of this AOP to cover all signaling through each PRR. So, this AOP focuses on TLR4 signaling.
Lipopolysaccharide (LPS) from the bacteria binds to TLR4 in complex with myeloid differentiation factor-2 (MD2), and this complex initiates signalling by recruiting the adaptor proteins MyD88, TIR domain containing adaptor protein (TIRAP), TIR-domain-containing adapter-inducing interferon-β (TRIF) and TIR-domain containing adaptor (TRAM). MYD88 associates with IL‑1R‑associated kinase 1 (IRAK1) and IRAK4 and recruits TNFR-associated factor 6 (TRAF6). This complex recruits TGF-β-activated kinase 1 (TAK1), leading to phosphorylation of NF-κB inhibitor (IκB), activation of nuclear factor-κB (NF-κB) and consequent transcription of a range of genes coding for pro-inflammatory cytokines, including tumour necrosis factor (TNF), IL-6, pto-IL-1b, and pro-IL-18 (Mills, 2011).
Therefore, chemicals that affect the signaling pathway leading to the activation of these transcription factors are supposed to suppress IL-1β production. Among them, the chemical substances that affect NF-κB signaling have been investigated most thoroughly. Quite a few compounds have been reported to inhibit NF-κB signaling by several different mechanisms reviewed by Fuchs (Fuchs, 2010). In fact, dimethyl fumarate inhibits the activation of NF‐κB, resulting in a loss of proinflammatory cytokine production, distorted maturation and function of antigen‐presenting cells, and immune deviation of T helper cells (Th) from the type 1 (Th1) and type 17 (Th17) profiles to a type 2 (Th2) phenotype (McGuire et al., 2016; Peng et al., 2012). Several studies have shown intriguing pharmacologic effects associated with curcumin, which inhibits NF-κB expression by regulating NF-κB/IκB pathway and down-regulates expression of pro-inflammatory cytokines, such as IL-1, IL-6, IL-8, and TNFα (Wang et al., 2018). Iguratimod, a methanesulfonanilide, that is a novel disease-modifying antirheumatic drug, inhibits NF-κB but not its inhibitor, IκBα, and inhibits the production of IL-1β (Mucke, 2012). Epigalocathechin gallate (EGCG) has been reported to inhibit NF-κB activation through inhibition of p65 phosphorylation (Wheeler et al., 2004) and suppress the production of LPS-stimulated IL-1β (Wang et al., 2020). DHMEQ inhibits lLPS-induced NF-κB activation by inhibiting its nuclear translocation from the cytoplasm. It also inhibits LPS-induced secretion of IL-1β (Suzuki and Umezawa, 2006).
Other than the inhibitors for NF-κB signaling, which can be stimulated by various stimulations other than TLR4 stimulation, there are signaling molecules that are specific to TLR4 signaling, such as TLR4, Mal, TRAM, Myd88, IRAK4, and IRAK1/2 (Vallabhapurapu and Karin, 2009). There are several chemicals that targe some of these molecules, an inhibitors of TLR4 such as TAK-242 (Matsunaga et al., 2011) and various IRAK4 inhibitors (Lee et al., 2017). IRAK4 has recently attracted attention as a therapeutic target for inflammation and tumor diseases.
Beside transcriptional regulation of IL-1β production, minocycline, and two prodrugs, pralnacasan (VX-740) and belnacasan (VX-765) that are orally absorbed and converted into the active principle, VRT-018858 and VRT-043198, respectively (Fenini et al., 2017) suppress IL-1 signaling by the inhibition of caspase-1 activation. Caspase-1 is an essential enzyme for maturation of pro- IL-1β and the secretion of mature IL-1β (Vincent and Mohr, 2007). Recently, it has been reported that cinnamicaldehyde suppresses serum IL-1β level in endotoxin poisoning mice (Xu et al., 2017).
- Blocking of binding of IL-1 to IL-1R1
IL-1α and IL-1β independently bind the type I IL-1 receptor (IL-1R1), which is ubiquitously expressed. IL-1Ra binds IL-1R but does not initiate IL-1 signal transduction (Dripps et al., 1991). Recombinant IL-1Ra (anakinra) is fully active in blocking the IL-1R1, and therefore, the biological activities of IL-1α and IL-1β. The binding of IL-1α and IL-1β to IL-1R1 can be suppressed by soluble IL-1R like rilonacept (Kapur and Bonk, 2009). The binding of IL-1β to IL-1R1 can be inhibited by anti-IL-1β antibody (canakinumab and gevokizumab) (Church and McDermott, 2009) (Roell et al., 2010).
This AOP focus on the blocking of binding of IL-1 to IL-1R1, and an inhibition or suppression of IL-1 signaling is out of scope, because the molecular initiating event of IL-1 blocking is simple and appropriate for developing AOP. This AOP is expected to be applicable to any chemicals which bind to IL-1R, although such stressor has not been reported.

How it is measured or detected:
- Real time polymerase chain reaction to measure IL-1α or IL-1β mRNA
- Enzyme-linked immunosorbent assay (ELISA) to detect IL-1α or IL-1 b protein
- Competitive inhibition binding experiments using 125I-IL-1α to type I IL-1R present on EL4 thymoma cells, 3T3 fibroblasts, hepatocytes, and Chinese hamster ovary cells expressing recombinant mouse type I IL-1R (McIntyre et al., 1991; Shuck et al., 1991).
- Measure the ability of the reagent to neutralize the bioactivity of human IL-1β on primary human fibroblasts in vitro(Alten et al., 2008)

Taxonomic applicability:
Although sex differences in immune responses are well known (Klein and Flanagan, 2016), there is no reports regarding the sex difference in IL-1 production, IL-1 function or susceptibility to infection as adverse effect of IL-1 blocking agent. Age-dependent difference in IL-1 signaling is not known.
The IL1B gene is conserved in human, chimpanzee, rhesus monkey, dog, cow, mouse, rat, and frog (https://www.ncbi.nlm.nih.gov/homologene/481), and the Myd88 gene is conserved in chimpanzee, rhesus monkey, dog, cow, rat, chicken, zebrafish, mosquito, and frog (https://www.ncbi.nlm.nih.gov/homologene?Db=homologene&Cmd=Retrieve&list_uids=1849).
The lower level of stress-induced IL-1β expression is demonstrated in the aged murine keratinocytes (Pilkington et al., 2018).
The IL-1β production by mouse oral mucosal leukocytes stimulated with candida albicans was reduced with aging (Bhaskaran et al., 2020).
The baseline IL-1 signaling of the upper respiratory tract lavage was reduced in murine newborn mice (Kuipers et al., 2018).

References:
Alten, R., Gram, H., Joosten, L.A., et al. (2008), The human anti-IL-1 beta monoclonal antibody ACZ885 is effective in joint inflammation models in mice and in a proof-of-concept study in patients with rheumatoid arthritis. Arthritis Res Ther 10: R67, 10.1186/ar2438
Bhaskaran, N., Faddoul, F., Paes da Silva, A., et al. (2020), IL-1beta-MyD88-mTOR Axis Promotes Immune-Protective IL-17A(+)Foxp3(+) Cells During Mucosal Infection and Is Dysregulated With Aging. Front Immunol 11: 595936, 10.3389/fimmu.2020.595936
Chaudhary, D., Robinson, S., Romero, D.L. (2015), Recent advances in the discovery of small molecule inhibitors of interleukin-1 receptor-associated kinase 4 (IRAK4) as a therapeutic target for inflammation and oncology disorders. J Med Chem 58: 96-110, 10.1021/jm5016044
Church, L.D., McDermott, M.F. (2009), Canakinumab, a fully-human mAb against IL-1beta for the potential treatment of inflammatory disorders. Curr Opin Mol Ther 11: 81-89,
Dripps, D.J., Brandhuber, B.J., Thompson, R.C., et al. (1991), Interleukin-1 (IL-1) receptor antagonist binds to the 80-kDa IL-1 receptor but does not initiate IL-1 signal transduction. J Biol Chem 266: 10331-10336,
Fenini, G., Contassot, E., French, L.E. (2017), Potential of IL-1, IL-18 and Inflammasome Inhibition for the Treatment of Inflammatory Skin Diseases. Front Pharmacol 8: 278, 10.3389/fphar.2017.00278
Finch-Arietta, M.B., Cochran, F.R. (1991), Cytokine production in whole blood ex vivo. Agents Actions 34: 49-52, 10.1007/BF01993235
Fuchs, O. (2010), Transcription factor NF-kappaB inhibitors as single therapeutic agents or in combination with classical chemotherapeutic agents for the treatment of hematologic malignancies. Curr Mol Pharmacol 3: 98-122, 10.2174/1874467211003030098
Ho, S.C., Chang, Y.H., Chang, K.S. (2018), Structural Moieties Required for Cinnamaldehyde-Related Compounds to Inhibit Canonical IL-1beta Secretion. Molecules 23, 10.3390/molecules23123241
Huang, H., Wang, Y. (2017), The protective effect of cinnamaldehyde on lipopolysaccharide induced acute lung injury in mice. Cell Mol Biol (Noisy-le-grand) 63: 58-63, 10.14715/cmb/2017.63.8.13
Jeon, Y.J., Han, S.H., Lee, Y.W., et al. (2000), Dexamethasone inhibits IL-1 beta gene expression in LPS-stimulated RAW 264.7 cells by blocking NF-kappa B/Rel and AP-1 activation. Immunopharmacology 48: 173-183, 10.1016/s0162-3109(00)00199-5
Kapur, S., Bonk, M.E. (2009), Rilonacept (arcalyst), an interleukin-1 trap for the treatment of cryopyrin-associated periodic syndromes. P t 34: 138-141,
Klein, S.L., Flanagan, K.L. (2016), Sex differences in immune responses. Nat Rev Immunol 16: 626-638, 10.1038/nri.2016.90
Kuipers, K., Lokken, K.L., Zangari, T., et al. (2018), Age-related differences in IL-1 signaling and capsule serotype affect persistence of Streptococcus pneumoniae colonization. PLoS Pathog 14: e1007396, 10.1371/journal.ppat.1007396
Lee, K.L., Ambler, C.M., Anderson, D.R., et al. (2017), Discovery of Clinical Candidate 1-{[(2S,3S,4S)-3-Ethyl-4-fluoro-5-oxopyrrolidin-2-yl]methoxy}-7-methoxyisoquinoli ne-6-carboxamide (PF-06650833), a Potent, Selective Inhibitor of Interleukin-1 Receptor Associated Kinase 4 (IRAK4), by Fragment-Based Drug Design. J Med Chem 60: 5521-5542, 10.1021/acs.jmedchem.7b00231
Matsunaga, N., Tsuchimori, N., Matsumoto, T., et al. (2011), TAK-242 (resatorvid), a small-molecule inhibitor of Toll-like receptor (TLR) 4 signaling, binds selectively to TLR4 and interferes with interactions between TLR4 and its adaptor molecules. Mol Pharmacol 79: 34-41, 10.1124/mol.110.068064
McGuire, V.A., Ruiz-Zorrilla Diez, T., Emmerich, C.H., et al. (2016), Dimethyl fumarate blocks pro-inflammatory cytokine production via inhibition of TLR induced M1 and K63 ubiquitin chain formation. Sci Rep 6: 31159, 10.1038/srep31159
McIntyre, K.W., Stepan, G.J., Kolinsky, K.D., et al. (1991), Inhibition of interleukin 1 (IL-1) binding and bioactivity in vitro and modulation of acute inflammation in vivo by IL-1 receptor antagonist and anti-IL-1 receptor monoclonal antibody. J Exp Med 173: 931-939,
Mills, K.H. (2011), TLR-dependent T cell activation in autoimmunity. Nat Rev Immunol 11: 807-822, 10.1038/nri3095
Morand, E.F., Rickard, D., Goulding, N.J. (1993), Lack of involvement of lipocortin 1 in dexamethasone suppression of IL-1 release. Mediators Inflamm 2: 49-52, 10.1155/S0962935193000067
Mucke, H.A. (2012), Iguratimod: a new disease-modifying antirheumatic drug. Drugs Today (Barc) 48: 577-586, 10.1358/dot.2012.48.9.1855758
Peng, H., Guerau-de-Arellano, M., Mehta, V.B., et al. (2012), Dimethyl fumarate inhibits dendritic cell maturation via nuclear factor kappaB (NF-kappaB) and extracellular signal-regulated kinase 1 and 2 (ERK1/2) and mitogen stress-activated kinase 1 (MSK1) signaling. J Biol Chem 287: 28017-28026, 10.1074/jbc.M112.383380
Pilkington, S.M., Ogden, S., Eaton, L.H., et al. (2018), Lower levels of interleukin-1beta gene expression are associated with impaired Langerhans' cell migration in aged human skin. Immunology 153: 60-70, 10.1111/imm.12810
Qiu, H.B., Pan, J.Q., Zhao, Y.Q., et al. (1997), Effects of dexamethasone and ibuprofen on LPS-induced gene expression of TNF alpha, IL-1 beta, and MIP-1 alpha in rat lung. Zhongguo Yao Li Xue Bao 18: 165-168,
Quartier, P. (2011), Interleukin-1 antagonists in the treatment of autoinflammatory syndromes, including cryopyrin-associated periodic syndrome. Open Access Rheumatol 3: 9-18, 10.2147/oarrr.S6696
Ravizza, T., Lucas, S.M., Balosso, S., et al. (2006), Inactivation of caspase-1 in rodent brain: a novel anticonvulsive strategy. Epilepsia 47: 1160-1168, 10.1111/j.1528-1167.2006.00590.x
Roell, M.K., Issafras, H., Bauer, R.J., et al. (2010), Kinetic approach to pathway attenuation using XOMA 052, a regulatory therapeutic antibody that modulates interleukin-1beta activity. J Biol Chem 285: 20607-20614, 10.1074/jbc.M110.115790
Shuck, M.E., Eessalu, T.E., Tracey, D.E., et al. (1991), Cloning, heterologous expression and characterization of murine interleukin 1 receptor antagonist protein. Eur J Immunol 21: 2775-2780, 10.1002/eji.1830211119
Stack, J.H., Beaumont, K., Larsen, P.D., et al. (2005), IL-converting enzyme/caspase-1 inhibitor VX-765 blocks the hypersensitive response to an inflammatory stimulus in monocytes from familial cold autoinflammatory syndrome patients. J Immunol 175: 2630-2634, 10.4049/jimmunol.175.4.2630
Suzuki, E., Umezawa, K. (2006), Inhibition of macrophage activation and phagocytosis by a novel NF-kappaB inhibitor, dehydroxymethylepoxyquinomicin. Biomed Pharmacother 60: 578-586, 10.1016/j.biopha.2006.07.089
Vallabhapurapu, S., Karin, M. (2009), Regulation and function of NF-kappaB transcription factors in the immune system. Annu Rev Immunol 27: 693-733, 10.1146/annurev.immunol.021908.132641
van Furth, A.M., Seijmonsbergen, E.M., Langermans, J.A., et al. (1995), Effect of xanthine derivates and dexamethasone on Streptococcus pneumoniae-stimulated production of tumor necrosis factor alpha, interleukin-1 beta (IL-1 beta), and IL-10 by human leukocytes. Clin Diagn Lab Immunol 2: 689-692,
Vincent, J.A., Mohr, S. (2007), Inhibition of caspase-1/interleukin-1beta signaling prevents degeneration of retinal capillaries in diabetes and galactosemia. Diabetes 56: 224-230, 10.2337/db06-0427
Wang, A.L., Yu, A.C., Lau, L.T., et al. (2005), Minocycline inhibits LPS-induced retinal microglia activation. Neurochem Int 47: 152-158, 10.1016/j.neuint.2005.04.018
Wang, F., Han, Y., Xi, S., et al. (2020), Catechins reduce inflammation in lipopolysaccharide-stimulated dental pulp cells by inhibiting activation of the NF-kappaB pathway. Oral Dis 26: 815-821, 10.1111/odi.13290
Wang, Y., Tang, Q., Duan, P., et al. (2018), Curcumin as a therapeutic agent for blocking NF-kappaB activation in ulcerative colitis. Immunopharmacol Immunotoxicol 40: 476-482, 10.1080/08923973.2018.1469145
Weinberg, J.B., Mason, S.N., Wortham, T.S. (1992), Inhibition of tumor necrosis factor-alpha (TNF-alpha) and interleukin-1 beta (IL-1 beta) messenger RNA (mRNA) expression in HL-60 leukemia cells by pentoxifylline and dexamethasone: dissociation of acivicin-induced TNF-alpha and IL-1 beta mRNA expression from acivicin-induced monocytoid differentiation. Blood 79: 3337-3343,
Wheeler, D.S., Catravas, J.D., Odoms, K., et al. (2004), Epigallocatechin-3-gallate, a green tea-derived polyphenol, inhibits IL-1 beta-dependent proinflammatory signal transduction in cultured respiratory epithelial cells. J Nutr 134: 1039-1044, 10.1093/jn/134.5.1039
Xu, F., Wang, F., Wen, T., et al. (2017), Inhibition of NLRP3 inflammasome: a new protective mechanism of cinnamaldehyde in endotoxin poisoning of mice. Immunopharmacol Immunotoxicol 39: 296-304, 10.1080/08923973.2017.1355377